Organism: Mus musculus

Ligands in cell-cell communication lists:
F2 (Prothrombin): listed by Yuzwa 2016
PF4V1: listed by Yuzwa 2016
Ppbp: listed by Yuzwa 2016
Ttr (Transthyretin): listed by Yuzwa 2016

Receptor: Or8d2